MNXR172466: reaction in the MetaNetX namespace

Reaction: 3-O-beta-D-Glucopyranosyl-sn-1,2-dioleoylglycerol + UDP-alpha-D-glucose = 3-O-beta-(D-Glucopyranosyl-beta(1->6)-D-glucopyranosyl)-sn-1,2-dioleoylglycerol + UDP
Not balanced or not checked.
Compounds:
- 3-O-beta-D-Glucopyranosyl-sn-1,2-dioleoylglycerol (MNXM1099925; sabiorkM:30489)
- UDP-alpha-D-glucose (MNXM1364019; chebi:58885), C15H22N2O17P2, charge -2, SMILES O=C1C=CN([C@@H]2O[C@H](COP(=O)([O-])OP(=O)([O-])O[C@H]3O[C@H](CO)[C@@H](O)[C@H](O)[C@H]3O)[C@@H](O)[C@H]2O)C(=O)N1
- 3-O-beta-(D-Glucopyranosyl-beta(1->6)-D-glucopyranosyl)-sn-1,2-dioleoylglycerol (MNXM1099929; sabiorkM:30493)
- UDP (MNXM1102128; chebi:58223), C9H11N2O12P2, charge -3, SMILES O=C1C=CN([C@@H]2O[C@H](COP(=O)([O-])OP(=O)([O-])[O-])[C@@H](O)[C@H]2O)C(=O)N1
EC numbers: 2.4.1

The same reaction in each source database:
- SABIO-RK 14630: UDPglucose + 3-O-beta-D-Glucopyranosyl-sn-1,2-dioleoylglycerol = UDP + 3-O-beta-(D-Glucopyranosyl-beta(1->6)-D-glucopyranosyl)-sn-1,2-dioleoylglycerol
